Relations of Homo sapiens NDUFV1 in Recon X, through Pathway Commons
Pathway Commons derived these pairs by rule from the database's reactions. Any PMIDs belong to those reactions, and may not test the pair.

NDUFV1 catalyses a step that follows the step catalysed by ALDH1B1 [PMID 7180843, 10453733, 11047755, 19185523, 19185524]; ALDH2 [PMID 7180843, 10453733, 11047755, 19185523, 19185524]; ALDH3A2 [PMID 7180843, 10453733, 11047755, 19185523, 19185524]; ALDH7A1 [PMID 7180843, 10453733, 11047755, 19185523, 19185524]; ALDH9A1 [PMID 7180843, 10453733, 11047755, 19185523, 19185524]; CFAP410 [PMID 340460, 2115809, 2923620, 3338458, 7180843, 8401296 and 8 more]; COQ3 [PMID 1965190, 7180843, 7380842, 10777520, 11051212, 19185523 and 1 more]; ENTPD1 [PMID 3081514, 7180843, 19185523, 19185524]; ENTPD3 [PMID 3081514, 7180843, 19185523, 19185524]; ENTPD8 [PMID 3081514, 7180843, 19185523, 19185524]; LEFTY1 [PMID 3597357, 7180843, 9214289, 19185523, 19185524]; MARK1 [PMID 340460, 2115809, 2923620, 3338458, 7180843, 8401296 and 8 more]; PFKL [PMID 340460, 2115809, 2923620, 3338458, 7180843, 8401296 and 8 more]; PFKM [PMID 340460, 2115809, 2923620, 3338458, 7180843, 8401296 and 8 more]; PFKP [PMID 340460, 2115809, 2923620, 3338458, 7180843, 8401296 and 8 more]; PYCR1 [PMID 3597357, 7180843, 9214289, 19185523, 19185524]; PYCR2 [PMID 3597357, 7180843, 9214289, 19185523, 19185524]; PYCR3 [PMID 3597357, 7180843, 9214289, 19185523, 19185524]; VNN1 [PMID 7180843, 10453733, 11047755, 19185523, 19185524]; VNN2 [PMID 7180843, 10453733, 11047755, 19185523, 19185524]; VNN3P [PMID 7180843, 10453733, 11047755, 19185523, 19185524].
NDUFV1 catalyses a step that precedes the step catalysed by ALDH1B1 [PMID 7180843, 10453733, 11047755, 19185523, 19185524]; ALDH2 [PMID 7180843, 10453733, 11047755, 19185523, 19185524]; ALDH3A2 [PMID 7180843, 10453733, 11047755, 19185523, 19185524]; ALDH7A1 [PMID 7180843, 10453733, 11047755, 19185523, 19185524]; ALDH9A1 [PMID 7180843, 10453733, 11047755, 19185523, 19185524]; CFAP410 [PMID 340460, 2115809, 2923620, 3338458, 7180843, 8401296 and 8 more]; ENTPD1 [PMID 3081514, 7180843, 19185523, 19185524]; ENTPD3 [PMID 3081514, 7180843, 19185523, 19185524]; ENTPD8 [PMID 3081514, 7180843, 19185523, 19185524]; LEFTY1 [PMID 3597357, 7180843, 9214289, 19185523, 19185524]; MARK1 [PMID 340460, 2115809, 2923620, 3338458, 7180843, 8401296 and 8 more]; PFKL [PMID 340460, 2115809, 2923620, 3338458, 7180843, 8401296 and 8 more]; PFKM [PMID 340460, 2115809, 2923620, 3338458, 7180843, 8401296 and 8 more]; PFKP [PMID 340460, 2115809, 2923620, 3338458, 7180843, 8401296 and 8 more]; PYCR1 [PMID 3597357, 7180843, 9214289, 19185523, 19185524]; PYCR2 [PMID 3597357, 7180843, 9214289, 19185523, 19185524]; PYCR3 [PMID 3597357, 7180843, 9214289, 19185523, 19185524]; VNN1 [PMID 7180843, 10453733, 11047755, 19185523, 19185524]; VNN2 [PMID 7180843, 10453733, 11047755, 19185523, 19185524]; VNN3P [PMID 7180843, 10453733, 11047755, 19185523, 19185524].
NDUFV1 controls consumption of coenzyme Q10 [PMID 7180843, 9878551, 11695836, 12231006, 12837546, 14741580 and 5 more].
NDUFV1 controls production of ubiquinol-10 [PMID 7180843, 19185523, 19185524].
NDUFV1 is in a complex with NDUFA1 [PMID 12611891, 14681455, 16756485, 16828051, 24344204, 30030361]; NDUFA10 [PMID 12611891, 14681455, 16756485, 16828051, 17438127, 24344204 and 1 more]; NDUFA11 [PMID 12611891, 14681455, 15317750, 16756485, 16828051, 24344204 and 1 more]; NDUFA12 [PMID 12611891, 14681455, 15317750, 16756485, 16828051, 24344204 and 1 more]; NDUFA13 [PMID 12611891, 14681455, 15317750, 16756485, 16828051, 24344204 and 1 more]; NDUFA2 [PMID 12611891, 14681455, 15317750, 16756485, 16828051, 24344204 and 1 more]; NDUFA3 [PMID 12611891, 14681455, 16756485, 16828051, 24344204, 30030361]; NDUFA4 [PMID 12611891]; NDUFA5 [PMID 12611891, 14681455, 15317750, 16756485, 16828051, 24344204 and 1 more]; NDUFA6 [PMID 12611891, 14681455, 16756485, 16828051, 24344204, 30030361]; NDUFA7 [PMID 12611891, 14681455, 15317750, 16756485, 16828051, 24344204 and 1 more]; NDUFA8 [PMID 12611891, 14681455, 16756485, 16828051, 24344204, 30030361]; NDUFA9 [PMID 12611891, 14681455, 16756485, 16828051, 17438127, 24344204 and 1 more]; NDUFAB1 [PMID 12611891, 14681455, 16756485, 16828051, 24344204, 30030361]; NDUFB1 [PMID 12611891, 14681455, 16756485, 16828051, 24344204, 30030361]; NDUFB10 [PMID 12611891, 14681455, 16756485, 16828051, 24344204, 30030361]; NDUFB2 [PMID 12611891, 14681455, 16756485, 16828051, 24344204, 30030361]; NDUFB3 [PMID 12611891, 14681455, 16756485, 16828051, 24344204, 30030361]; NDUFB4 [PMID 12611891, 14681455, 16756485, 16828051, 24344204, 30030361]; NDUFB5 [PMID 12611891, 14681455, 16756485, 16828051, 24344204, 30030361]; NDUFB6 [PMID 12611891, 14681455, 16756485, 16828051, 24344204, 30030361]; NDUFB7 [PMID 12611891, 14681455, 16756485, 16828051, 24344204, 30030361]; NDUFB8 [PMID 12611891, 14681455, 16756485, 16828051, 17438127, 24344204 and 1 more]; NDUFB9 [PMID 12611891, 14681455, 16756485, 16828051, 24344204, 30030361]; NDUFC1 [PMID 12611891, 14681455, 16756485, 16828051, 24344204, 30030361].
NDUFV1 is in a complex with NDUFC2 [PMID 12611891, 14681455, 16756485, 16828051, 24344204, 30030361]; NDUFS1 [PMID 12611891, 14681455, 15317750, 16756485, 16828051, 17438127 and 2 more]; NDUFS2 [PMID 12611891, 14681455, 15317750, 16756485, 16828051, 17438127 and 2 more]; NDUFS3 [PMID 12611891, 14681455, 15317750, 16756485, 16828051, 24344204 and 1 more]; NDUFS4 [PMID 12611891, 14681455, 15317750, 16756485, 16828051, 17438127 and 2 more]; NDUFS5 [PMID 12611891, 14681455, 16756485, 16828051, 24344204, 30030361]; NDUFS6 [PMID 12611891, 14681455, 15317750, 16756485, 16828051, 17438127 and 2 more]; NDUFS7 [PMID 12611891, 14681455, 15317750, 16756485, 16828051, 17438127 and 2 more]; NDUFS8 [PMID 12611891, 14681455, 15317750, 16756485, 16828051, 24344204 and 1 more]; NDUFV2 [PMID 12611891, 14681455, 15317750, 16756485, 16828051, 17438127 and 2 more]; NDUFV3 [PMID 12611891, 14681455, 15317750, 16756485, 16828051, 17438127 and 2 more]; TUSC3.